MNXR121320: reaction in the MetaNetX namespace

Reaction: 3,5,7,9,11,13,15,17,19-nonaoxoicosanoyl-[PKS-acp] (MNXM164199) = 6-[5-hydroxy-3-oxo-2-(3,5,7-trioxooctanoyl)phenyl]-3,5-dioxohexanoyl-[PKS-acp] (MNXM164368) + H2O (WATER)
Mass and charge balanced.
EC numbers: 4.2.1

The same reaction in each source database:
- MetaCyc RXN-17999: 3,5,7,9,11,13,15,17,19-nonaoxoicosanoyl-[PKS-acp] => 6-[5-hydroxy-3-oxo-2-(3,5,7-trioxooctanoyl)phenyl]-3,5-dioxohexanoyl-[PKS-acp] + H2O
- ModelSEED rxn43186: 3,5,7,9,11,13,15,17,19-nonaoxoicosanoyl-[PKS-acp] = H2O + Mithramycin-Intermediate-I
